BRCA mutated pancreatic cancer: A change is coming
BRCA mutated pancreatic cancer: A change is coming. Michael N Rosen, et al. World J Gastroenterol. 2021 May 7;27(17):1943-1958. PMC8108028, F1

Overview of the homologous repair pathway and roles of key proteins. A: Following double strand break, BRCA 1 binds to the site of damage, mediating end resection and initiating homologous repair. This prevents repair via non-homologous end joining; B: BRCA1 binds with PALB2 and BRCA2 which facilitates assembly of RAD51 filaments; and C: RAD51 filaments form along ssDNA, subsequently leading to strand invasion and repair. DSB: Double strand break; HR: Homologous repair; NHEJ: Non-homologous end joining; BRCA: Breast cancer susceptibility gene.

Text mining of the figure suggests these Homo sapiens genes: ATM, BRCA1, RAD51, BRCA2, PALB2
